RHEA:69028: 5beta-dihydrotestosterone + NADPH + H(+) = 5beta-androstane-3alpha,17beta-diol + NADP(+)

Left side:
- 5beta-dihydrotestosterone [5β-dihydrotestosterone]: CHEBI:2150; formula C19H30O2, charge 0; SMILES C[C@]12CCC(=O)C[C@H]1CC[C@@H]1[C@@H]2CC[C@]2(C)[C@@H](O)CC[C@@H]12
- NADPH [NADPH(4−)]: CHEBI:57783; formula C21H26N7O17P3, charge -4; SMILES NC(=O)C1=CN([C@@H]2O[C@H](COP(=O)([O-])OP(=O)([O-])OC[C@H]3O[C@@H](n4cnc5c(N)ncnc54)[C@H](OP(=O)([O-])[O-])[C@@H]3O)[C@@H](O)[C@H]2O)C=CC1
- H(+) [hydron]: CHEBI:15378; formula H, charge 1; SMILES [H+]
Right side:
- 5beta-androstane-3alpha,17beta-diol [5β-androstane-3α,17β-diol]: CHEBI:36714; formula C19H32O2, charge 0; SMILES C[C@]12CC[C@@H](O)C[C@H]1CC[C@@H]1[C@@H]2CC[C@]2(C)[C@@H](O)CC[C@@H]12
- NADP(+) [NADP(3−)]: CHEBI:58349; formula C21H25N7O17P3, charge -3; SMILES NC(=O)c1ccc[n+]([C@@H]2O[C@H](COP(=O)([O-])OP(=O)([O-])OC[C@H]3O[C@@H](n4cnc5c(N)ncnc54)[C@H](OP(=O)([O-])[O-])[C@@H]3O)[C@@H](O)[C@H]2O)c1
Reaction SMILES (left to right): [H][C@]12CC[C@]3([H])[C@]([H])(CC[C@]4(C)[C@@H](O)CC[C@@]34[H])[C@@]1(C)CCC(=O)C2.NC(=O)C1=CN([C@@H]2O[C@H](COP(=O)([O-])OP(=O)([O-])OC[C@H]3O[C@@H](N4C=NC5=C4N=CN=C5N)[C@H](OP(=O)([O-])[O-])[C@@H]3O)[C@@H](O)[C@H]2O)C=CC1.[H+]>>[H][C@]12CC[C@]3([H])[C@]([H])(CC[C@]4(C)[C@@H](O)CC[C@@]34[H])[C@@]1(C)CC[C@@H](O)C2.NC(=O)C1=CC=C[N+]([C@@H]2O[C@H](COP(=O)([O-])OP(=O)([O-])OC[C@H]3O[C@@H](N4C=NC5=C4N=CN=C5N)[C@H](OP(=O)([O-])[O-])[C@@H]3O)[C@@H](O)[C@H]2O)=C1
Status: approved, chemically balanced.
Gene Ontology function: GO:0140169 3-alpha-hydroxysteroid 3-dehydrogenase [NAD(P)+] activity
Specific form of: a 3alpha-hydroxysteroid + NADP(+) = a 3-oxosteroid + NADPH + H(+) (RHEA:34783)

Enzymes curated in Swiss-Prot (5 proteins, 5 organisms):
- Sus scrofa (Pig): DHRS4, Dehydrogenase/reductase SDR family member 4 (Q8WNV7; physiological direction left-to-right; experimental; PMID:19056333)
- Bos taurus (Bovine): DHRS4, Dehydrogenase/reductase SDR family member 4 (Q8SPU8; physiological direction left-to-right; by similarity)
- Mus musculus (Mouse): Dhrs4, Dehydrogenase/reductase SDR family member 4 (Q99LB2; physiological direction left-to-right; by similarity)
- Oryctolagus cuniculus (Rabbit): DHRS4, Dehydrogenase/reductase SDR family member 4 (Q9GKX2; physiological direction left-to-right; by similarity)
- Rattus norvegicus (Rat): Dhrs4, Dehydrogenase/reductase SDR family member 4 (Q8VID1; physiological direction left-to-right; by similarity)

Literature: PMID:19056333
